A pathway in Homo sapiens.

Interactions (the order is not curated; it follows the arrows of the diagram):
1. Familial hyperlipidemia leads to Type III
2. Type III leads to Familial dysbetalipoproteinemia
3. APOE stimulates LDLR (PMID 27457486, 25328986)
4. APOE leads to Familial dysbetalipoproteinemia (PMID 28098593, 25328986)
5. APOE binds LDL (PMID 27457486, 25328986)
6. APOE binds IDL (PMID 27457486)
7. APOE binds VLDL (PMID 27457486)
8. LDLR leads to (Cholesterol, Triglyceride, Phospholipid) (dashed line; Transport; PMID 22461740)
9. LDL leads to LDLR (dashed line; transport; PMID 31676439, 22461740)
10. IDL leads to LRP1 (dashed line; transport; PMID 31676439)
11. IDL is converted to LDL (catalysed by LIPC; PMID 26247089, 24426196)
12. IDL is converted to HDL (catalysed by CETP; PMID 26247089, 23055695)
13. LRP1 leads to (Cholesterol, Triglyceride, Phospholipid) (dashed line; transport; PMID 22461740)
14. HDL leads to SCARB1 (dashed line; transport; PMID 31676439, 28882953, 14592533)
15. HDL is converted to IDL (catalysed by CETP; PMID 26247089, 23055695)
16. HDL is converted to VLDL (catalysed by CETP; PMID 26247089, 23055695)
17. SCARB1 leads to (Cholesterol, Triglyceride, Phospholipid) (dashed line; transport; PMID 14592533)
18. VLDL leads to VLDLR (dashed line; transport; PMID 29057873)
19. VLDL is converted to IDL (catalysed by LPL; PMID 26247089, 29100061)
20. VLDL is converted to HDL (catalysed by CETP; PMID 26247089, 23055695)
21. VLDLR leads to (Cholesterol, Triglyceride, Phospholipid) (dashed line; transport; PMID 29057873)
22. Cholesterol is converted to HDL (catalysed by LCAT; PMID 28766509)
23. Lipoprotein is converted to HDL (catalysed by APOA2:APOA4:APOA1:PLTP complex; PMID 28766509, 30249788, 30333156, 32120838, 31462513)

Genes and proteins (13): VLDLR, APOA2, APOA4, APOE, CETP, LIPC, APOA1, SCARB1, LCAT, LPL, LDLR, PLTP, LRP1

Metabolites: VLDL (CHEBI:39027), Cholesterol (CHEBI:16113), HDL (CHEBI:47775), LDL (CHEBI:47774), Lipoprotein (CHEBI:6495), IDL (CHEBI:132933), Triglyceride (CHEBI:17855), Phospholipid (CHEBI:16247)

This is the pathway: Familial hyperlipidemia type 3
Organism: Homo sapiens. WikiPathways WP5110.
Classified as: familial hyperlipidemia; hyperlipoproteinemia type III; disease pathway; hepatocyte

Familial hyperlipidemias are classified according to the Fredrickson classification. Type III is also known is familial dysbetalipoproteinemia. It is mainly linked to an increase of IDL. This is caused by APOE. APOE has multiple types, and is part of LDL, IDL, VLDL and chylomicrons. APOE also binds to LDLR, which is required for normal catabolism of triglycerid-rich proteins. Specifically APOE2 is linked with to IDL and because of this, mutations in APOE2 will lead to dysbetalipoproteinemia.

Diagram labels: Hepatocyte; Plasma; Legend; Gene / protein; Metabolite
References:
- Boughanem H et al. (2020) Association between theAPOA2rs3813627 Single Nucleotide Polymorphism and HDL and APOA1 Levels Through BMI. Biomedicines. PMID 32120838
- Geller AS et al. (2018) Genetic and secondary causes of severe HDL deficiency and cardiovascular disease. J Lipid Res. PMID 30333156
- Go GW et al. (2012) Low-density lipoprotein receptor (LDLR) family orchestrates cholesterol homeostasis. Yale J Biol Med. PMID 22461740
- Goldberg AS et al. (2012) Cholesteryl ester transfer protein inhibitors for dyslipidemia: focus on dalcetrapib. Drug Des Devel Ther. PMID 23055695
- Rhainds D et al. (2004) The role of scavenger receptor class B type I (SR-BI) in lipid trafficking. defining the rules for lipid traders. Int J Biochem Cell Biol. PMID 14592533
- Wolska A et al. (2017) Apolipoprotein C-II: New findings related to genetics, biochemistry, and role in triglyceride metabolism. Atherosclerosis. PMID 29100061
- Todur SP et al. (2013) Association of CETP and LIPC Gene Polymorphisms with HDL and LDL Sub-fraction Levels in a Group of Indian Subjects: A Cross-Sectional Study. Indian J Clin Biochem. PMID 24426196
- Liu M et al. (2019) N-terminal mutation of apoA-I and interaction with ABCA1 reveal mechanisms of nascent HDL biogenesis. J Lipid Res. PMID 30249788
- Tosheska Trajkovska K et al. (2017) High-density lipoprotein metabolism and reverse cholesterol transport: strategies for raising HDL cholesterol. Anatol J Cardiol. PMID 28766509
- Phillips MC (2014) Apolipoprotein E isoforms and lipoprotein metabolism. IUBMB Life. PMID 25328986
- Feingold KR (2000) Introduction to Lipids and Lipoproteins . PMID 26247089
- Pillois X et al. (2012) Constitutive inhibition of plasma CETP by apolipoprotein C1 is blunted indyslipidemic patients with coronary artery disease. J Lipid Res. PMID 22474067
- Lucero D et al. (2020) Interleukin 10 promotes macrophage uptake of HDL and LDL by stimulating fluid-phase endocytosis. Biochim Biophys Acta Mol Cell Biol Lipids. PMID 31676439
- Shin KC et al. (2017) Macrophage VLDLR mediates obesity-induced insulin resistance with adipose tissue inflammation. Nat Commun. PMID 29057873
- Koopal C et al. (2017) Familial dysbetalipoproteinemia: an underdiagnosed lipid disorder. Curr Opin Endocrinol Diabetes Obes. PMID 28098593
- Ayhan H et al. (2017) SCARB1Gene Polymorphisms and HDL Subfractions in Coronary Artery Disease. In Vivo. PMID 28882953
- Burnett JR et al. (1993) Familial Lipoprotein Lipase Deficiency . PMID 20301485
- Dose J et al. (2016) APOE genotype and stress response - a mini review. Lipids Health Dis. PMID 27457486
- Obinata H et al. (2019) Identification of ApoA4 as a sphingosine 1-phosphate chaperone in ApoM- and albumin-deficient mice. J Lipid Res. PMID 31462513
- Lucero D et al. (2020) Interleukin 10 promotes macrophage uptake of HDL and LDL bystimulating fluid-phase endocytosis. Biochim Biophys Acta Mol Cell Biol Lipids. PMID 31676439
- Huang A et al. (2018) Sexually Dimorphic Regulation of EET Synthesis and Metabolism: Roles of Estrogen. Front Pharmacol. PMID 30420806